Organism: Saccharomyces cerevisiae (strain ATCC 204508 / S288c) (Baker's yeast)

Sub-pathway: heme O from protoheme
Step 1 of 1: Protoheme IX farnesyltransferase, mitochondrial, gene COX10 (YPL172C), UniProt P21592, EC 2.5.1.141
  heme b + (2E,6E)-farnesyl diphosphate + H2O = Fe(II)-heme o + diphosphate [RHEA:28070] PMID:19841065, PMID:8118433
  Regulation: Positively regulated by the hydroxylated intermediate (heme I) formed at the subsequent step, or by HAS/COX15 itself.
  Location: Mitochondrion. Mitochondrion membrane; Multi-pass membrane protein

Pathway: heme O biosynthesis (porphyrin-containing compound metabolism) in Saccharomyces cerevisiae (strain ATCC 204508 / S288c) (Baker's yeast).
